ERAL1 (Homo sapiens): relations recorded in Comparative Toxicogenomics Database
This database curates links between chemicals and genes. Its gene-to-gene pairs are inferred by rule, often only because both genes are linked to the same chemical, so the cited papers may not show a direct effect.

ERAL1 has its expression controlled by INS [PMID 28628672]; PPARA [PMID 19710929].
ERAL1 has its state changed by AQP7 [PMID 11972053, 32406909]; AQP9 [PMID 11972053, 19341753, 32406909]; AS3MT [PMID 28537708, 32406909]; CTSL [PMID 23968587, 32406909]; GSTO1 [PMID 16930657, 32406909]; PNP [PMID 12928150, 19248796, 32406909]; SLCO1B1 [PMID 16479312, 32406909].
ERAL1 is affected by 3-isobutyl-1-methyl-7H-xanthine [PMID 28628672]; 4,4'-sulfonyldiphenol [PMID 31945527]; Arsenic [PMID 25304211]; CGP 52608 [PMID 28238834]; FR900359 [PMID 37730182]; aristolochic acid A [PMID 33212167]; arsenite(3-) [PMID 32406909]; benzo[a]pyrene [PMID 27901495]; bisphenol F [PMID 28628672]; copper(II) sulfate [PMID 19549813]; coumarin [PMID 35688186]; dexamethasone [PMID 28628672]; indometacin [PMID 28628672]; pirinixic acid [PMID 19710929]; ribonucleotide.
ERAL1 is in a complex with G3BP1; RORA.